A lipid-related gene of Arabidopsis thaliana (LIPID MAPS Proteome Database).

EC Number: 3.1.1.-
Similarity: Belongs to the 'GDSL' lipolytic enzyme family. {ECO:0000305}.
Subcellular Location: Secreted {ECO:0000305}.
BioCyc pathways: triacylglycerol degradation
GO function: hydrolase activity, acting on ester bonds (IEA)
GO process: lipid catabolic process (IEA)
GO component: extracellular region (IEA)
Domains: Lipase, GDSL

Together, these records describe AT5G37690, GDSL esterase/lipase (Arabidopsis thaliana).